Caption: The pathway analysis of metabolome using (A) RaMP showing overlapping results (blue-highlighted pathways) with the analysis from (B) Metaboanalyst, where the 3 significantly represented pathways (FDR < 0.05) are identified, and (C–E) the top pathways are shown in detail, with the significantly regulated metabolites in plasma before/after ice-water swimming shown in bar plots (mean ± SD), * p < 0.05/** p < 0.01 analyzed by Wilcoxon matched pairs signed-rank test with Benjamini-Hochberg correction. (C) Alanine, aspartate and glutamate metabolism pathway, (D) glycine, serine and threonine metabolism pathway and (E) pyruvate metabolism and citric acid (TCA) cycle, where the remaining regulated metabolites pyruvate and succinate are shown in (C), highlighted in blue. PI—pathway impact score.
Paper: Metabolomic Analysis Reveals Changes in Plasma Metabolites in Response to Acute Cold Stress and Their Relationships to Metabolic Health in Cold-Acclimatized Humans. Zuzana Kovaničová, et al. Metabolites. 2021 Sep;11(9):619. PMC8468536, F3
Pathway figure: Metabolomic Analysis Reveals Changes in Plasma Metabolites in Response to Acute Cold Stress and Their Relationships to Metabolic Health in Cold-Acclimatized Humans
